The Cytoadherence-linked Asexual Protein 3.2 of Plasmodium falciparum (Clag3) Family (TC 1.A.91)
============================================================

Transporter Classification Database family. Class 1: Channels/Pores; subclass 1.A: α-Type Channels. 5 transport systems.

1.A.91.1.1  The plasmodial three-component surface broad specificity anion channel complex. One component is PSAC (Clag3.2, Clag3/2, RhopH1, of 1416 aas and at least two putative TMSs, one N-terminal and one C-terminal (residues 1199 to 1223)). The latter is an amphipathic α-helix thought to form the channel in the multisubunit complex (Sharma et al. 2015). CLAG3 undergoes hetero-association, and its expression determines the channel phenotype quantitatively, leading to host erythrocyte permeability to ions and nutrients (Gupta et al. 2018). The isoforms traffic to and insert in the host membrane while remaining associated with two unrelated parasite proteins, RhopH2 (CLAG3.2 of 1414 aas (B0M163) and RhopH3 (CLAG3.3 (B0M0W2) of 897 aas and up to 4 TMSs, one N-terminal and up to three centrally located. Both the channel phenotypes and molecular changes are consistent with a multiprotein complex that forms the nutrient pore, supporting direct involvement of the CLAG3 protein in channel formation (Gupta et al. 2018). Inhibitors potentially useful theraputically at 5 μM concentrations include PRT1-20 and ISPA-28. Their use suggested that there may be two routes of nutrient entry via the PSAC (Pain et al. 2016). Reviewed by Meier et al. 2018. Malaria parasites use a soluble RhopH complex for erythrocyte invasion and an integral membrane channel form for nutrient uptake (Schureck et al. 2021). (See family description for more details.) The kinetics of CLAG3.2 insertion into the erythrocyte membrane has been studied (Shao et al. 2022). Ion channel proteins in P. falciparum have been reviewed (Desai 2024).
Example: PSAC (Clag3.2) of Plasmodium falciparum [Alveolata]
Substrates: anion, nutrient
Proteins: CLAG3.2 (O77309) - RhopH1(3.2) protein - Plasmodium falciparum (isolate 3D7) - 2 TMS; B0M163 - RhopH1/Clag3.2 - Plasmodium falciparum; RhopH3 (B0M0W2) - High molecular weight rhoptry protein 3 - Plasmodium falciparum - 3 TMS

1.A.91.1.2  Uncharacterized protein of 1454 aas and 2 or 3 TMSs (N- and C-terminal).
Example: UP of Theileria orientalis
Protein: PVC55603.1 - hypothetical protein MACJ_00002836 - Theileria orientalis - 3 TMS

1.A.91.1.3  Rhoptry neck protein, Ron2, of 1350 aas and 2 TMSs, N- and C-terminal.
Example: Ron2 of Babesia divergens
Protein: ADM34975 - ADM34975.2 rhoptry neck protein 2 - Babesia divergens - 1 TMS

1.A.91.1.4  Rhoptry neck protein 2-like protein 2 (Precursor), related, of 1275 aas and 3 TMSs, 1 N-terminal, and two C-terminal.
Example: Ron2 of Eimeria brunetti
Protein: CDJ49450 - CDJ49450.1 Rhoptry neck protein 2-like protein 2 (Precursor), related - Eimeria brunetti - 5 TMS

1.A.91.1.5  Uncharacteerized protein of 1462 aas and 3 TMSs, one N-terminal, and two C-terminal.
Example: UP of Hammondia hammondi
Protein: XP_008886780.1 - hypothetical protein HHA_294400 - Hammondia hammondi - 4 TMS